Transcription factor: E2F5 (E2F transcription factor 5)
Species: Homo sapiens
Database: TRRUST v2
Content: regulatory links found by sentence-based text mining and checked by hand

Targets, direction not stated (3):
- FSHR (follicle stimulating hormone receptor): PMID 11883315
- MYC (MYC proto-oncogene, bHLH transcription factor): PMID 17132729
- LOXL2 (lysyl oxidase like 2): PMID 20012301
